Menaquinone biosynthesis in Staphylococcus aureus (strain MSSA476)

Class: Quinol/quinone metabolism

Member: 1,4-dihydroxy-2-naphthoyl-CoA synthase, gene menB (SAS0981), UniProt Q6GAG7, EC 4.1.3.36
  2-succinylbenzoyl-CoA + H(+) = 1,4-dihydroxy-2-naphthoyl-CoA + H2O [RHEA:26562]
  Cofactors: hydrogencarbonate
  Function: Converts o-succinylbenzoyl-CoA (OSB-CoA) to 1,4-dihydroxy-2-naphthoyl-CoA (DHNA-CoA).
  Evidence for the pathway: by sequence model
Member: 2-succinyl-5-enolpyruvyl-6-hydroxy-3-cyclohexene-1-carboxylate synthase, gene menD (SAS0979), UniProt Q6GAG9, EC 2.2.1.9
  isochorismate + 2-oxoglutarate + H(+) = 5-enolpyruvoyl-6-hydroxy-2-succinyl-cyclohex-3-ene-1-carboxylate + CO2 [RHEA:25593]
  Cofactors: Mg(2+), Mn(2+), thiamine diphosphate
  Evidence for the pathway: by sequence model
Member: 2-succinylbenzoate--CoA ligase, gene menE (SAS1717), UniProt Q6G8D6, EC 6.2.1.26
  2-succinylbenzoate + ATP + CoA = 2-succinylbenzoyl-CoA + AMP + diphosphate [RHEA:17009]
  Evidence for the pathway: by sequence model

Sub-pathway: menaquinol from 1,4-dihydroxy-2-naphthoate
Step 2 of 2: Demethylmenaquinone methyltransferase, gene menG (SAS1412), UniProt Q6G992, EC 2.1.1.163
  a 2-demethylmenaquinol + S-adenosyl-L-methionine = a menaquinol + S-adenosyl-L-homocysteine + H(+) [RHEA:42640]
  Evidence for the pathway: by sequence model
